Operon: yvyF to flgL operon
Species: Bacillus subtilis 168
Database: SubtiWiki

Genes in order:
1. yvyF (BSU_35440): unknown
2. flgM (BSU_35430): anti-SigD
3. yvyG
4. flgK (BSU_35410): flagellar hook-filament junction proteins
5. flgL (BSU_35400): flagellar hook-filament junction proteins

Activated by: comK, degU
Repressed by: scoC
Sigma factor: sigA, sigD
